Ubiquinone biosynthesis in Polynucleobacter asymbioticus (strain DSM 18221 / CIP 109841 / QLW-P1DMWA-1) (Polynucleobacter necessarius subsp. asymbioticus)

Class: Cofactor biosynthesis

Member: 3-demethoxyubiquinol 3-hydroxylase, gene coq7 (Pnuc_0157), UniProt A4SV64, EC 1.14.99.60
  a 5-methoxy-2-methyl-3-(all-trans-polyprenyl)benzene-1,4-diol + AH2 + O2 = a 3-demethylubiquinol + A + H2O [RHEA:50908]
  Cofactors: Fe cation
  Location: Cell membrane; Peripheral membrane protein
  Evidence for the pathway: by sequence model
Member: 4-hydroxybenzoate octaprenyltransferase, gene ubiA (Pnuc_1786), UniProt A4SZT5, EC 2.5.1.39
  all-trans-octaprenyl diphosphate + 4-hydroxybenzoate = 4-hydroxy-3-(all-trans-octaprenyl)benzoate + diphosphate [RHEA:27782]
  Cofactors: Mg(2+)
  Location: Cell inner membrane; Multi-pass membrane protein
  Evidence for the pathway: by sequence model
